# Transferred to 1.14.21.2
EC 1.1.3.33
Class: Oxidoreductases > Acting on the CH-OH group of donors > With oxygen as acceptor

Comment:
  Transferred entry: S-cheilanthifoline synthase. Now EC 1.14.21.2, (S)-cheilanthifoline synthase

History:
  EC 1.1.3.33 created 1999, deleted 2002
